MNXR133394: taurochenodeoxycholate 6alpha-hydroxylase

Reaction: H(+) (MNXM1) + trans-resveratrol (MNXM727883) + O2 (MNXM735438) + NADPH (MNXM738702) = NADP(+) (MNXM5) + Oxyresveratrol (MNXM66165) + H2O (WATER)
Mass and charge balanced.
EC numbers: 1.14.14.57 (taurochenodeoxycholate 6alpha-hydroxylase)

The same reaction in each source database:
- SABIO-RK 7351: H+ + NADPH + O2 + 3,4',5-Trihydroxystilbene = H2O + NADP+ + Tetrahydroxystilbene
